Relations of Homo sapiens acetaldehyde in Comparative Toxicogenomics Database, through Pathway Commons

acetaldehyde is produced from ethanol [PMID 9982, 270680, 409715, 427099, 1755855, 1985938 and 20 more].